draflazine
Homo sapiens, Comparative Toxicogenomics Database, MeSH C072040

Interactions in context:
- draflazine inhibits the reaction [4-nitrobenzylthioinosine binds to SLC29A1 protein] (PMID 28041785)
- draflazine inhibits the reaction [SLC29A1 protein results in increased uptake of Adenosine] (PMID 28041785)
